Relations of Homo sapiens DYRK4 in Comparative Toxicogenomics Database, through Pathway Commons
Pathway Commons computed the links between genes from records about chemicals. Many just mean that two genes share a chemical or a treatment in the cited papers.

DYRK4 has its expression controlled by INS [PMID 28628672].
DYRK4 is affected by 17beta-estradiol [PMID 22574217]; 3-isobutyl-1-methyl-7H-xanthine [PMID 28628672]; 4,4'-sulfonyldiphenol [PMID 28628672]; 5-iodotubercidin [PMID 26953159]; CGP 52608 [PMID 28238834]; Tanshinone I [PMID 15849732]; aflatoxin B1 [PMID 22100608]; benzo[a]pyrene [PMID 27901495]; cisplatin [PMID 27392435]; cobalt dichloride [PMID 19376846]; cyclosporin A [PMID 20106945, 25562108, 27989131]; dexamethasone [PMID 28628672]; doxorubicin [PMID 29803840]; indometacin [PMID 28628672]; methyl methanesulfonate [PMID 23649840]; thapsigargin [PMID 22378314]; tunicamycin [PMID 22378314, 29453283]; valproic acid [PMID 29154799]; vorinostat [PMID 27188386].
DYRK4 is in a complex with RORA.